Left side:
- octadecan-1-ol: CHEBI:32154; formula C18H38O, charge 0; SMILES CCCCCCCCCCCCCCCCCCO
- 1-hexadecanoylglycerone 3-phosphate [1-palmitoylglycerone 3-phosphate(2−)]: CHEBI:58303; formula C19H35O7P, charge -2; SMILES CCCCCCCCCCCCCCCC(=O)OCC(=O)COP(=O)([O-])[O-]
Right side:
- 1-O-octadecylglycerone 3-phosphate [1-octadecylglycerone 3-phosphate(2−)]: CHEBI:77472; formula C21H41O6P, charge -2; SMILES CCCCCCCCCCCCCCCCCCOCC(=O)COP(=O)([O-])[O-]
- hexadecanoate: CHEBI:7896; formula C16H31O2, charge -1; SMILES CCCCCCCCCCCCCCCC(=O)[O-]
- H(+) [hydron]: CHEBI:15378; formula H, charge 1; SMILES [H+]
Reaction SMILES (left to right): CCCCCCCCCCCCCCCCCCO.CCCCCCCCCCCCCCCC(=O)OCC(=O)COP(=O)([O-])[O-]>>CCCCCCCCCCCCCCCCCCOCC(=O)COP(=O)([O-])[O-].CCCCCCCCCCCCCCCC(=O)[O-].[H+]
Status: approved, chemically balanced.

Literature: PMID:7030211

These participants make up RHEA:40699: octadecan-1-ol + 1-hexadecanoylglycerone 3-phosphate = 1-O-octadecylglycerone 3-phosphate + hexadecanoate + H(+)
